hepta-acylated KDO(2)-lipid (A) (cpd15483) in ModelSEED biochemistry

formula C110H204N2O26P2, charge -4, mass 2470.0; SMILES CCCCCCCCCCCCCCCC(=O)O[C@H](CCCCCCCCCCC)CC(=O)N[C@H]1[C@@H](OP(=O)([O-])[O-])O[C@H](CO[C@@H]2O[C@H](CO)[C@@H](OP(=O)([O-])[O-])[C@H](OC(=O)C[C@@H](CCCCCCCCCCC)OC(=O)CCCCCCCCCCCCC)[C@H]2NC(=O)C[C@@H](CCCCCCCCCCC)OC(=O)CCCCCCCCCCC)[C@@H](O)[C@@H]1OC(=O)C[C@H](O)CCCCCCCCCCC; InChIKey VOXDTCSXQHOYKC-XGEOUJBZSA-J

Synonyms: HEPTA-ACYLATED-LIPID-A; a hepta-acyl lipid A; a hepta-acylated lipid A (E. coli); hepta-acylated KDO2-lipid A; hepta-acylated lipid A; lipid B (E. coli); palmitoylated lipid A

MetaCyc HEPTA-ACYLATED-LIPID-A; BiGG halipa

Formed in:
- kdo2-lipid a + Phospholipids <=> hepta-acylated KDO(2)-lipid (A) + A-GLYCEROL-ESTER (rxn25992)
- Diphosphoryl hexaacyl lipid A + CPD-17523 <=> hepta-acylated KDO(2)-lipid (A) + 2-Acylglycero-Phosphocholines (rxn45024)
Consumed in:
- H2O + hepta-acylated KDO(2)-lipid (A) => 3 H+ + Palmitate + kdo2-lipid a (rxn08790)